LINC00545 (Homo sapiens): relations recorded in Comparative Toxicogenomics Database

LINC00545 is affected by belinostat [PMID 26272509]; entinostat [PMID 26272509]; methylmercury chloride [PMID 28001369]; panobinostat [PMID 26272509]; sodium arsenite [PMID 29301061]; triclosan [PMID 30510588]; valproic acid [PMID 23179753, 28001369].